Organism: Talaromyces stipitatus ATCC 10500
Core enzymes: none

Genes, in cluster order
- duxN (TSTA_009690; EED15848.1; 493 aa, -): major facilitator superfamily transporter DuxN
- duxA' (TSTA_009700; EED15849.1; 360 aa, -): aldo-keto reductase DuxA'
- duxB' (TSTA_009710; EED15850.1; 488 aa, -): FAD-linked oxidoreductase DuxB'
- duxC' (TSTA_009720; EED15851.1; 773 aa, +): transcription factor DuxC'
- duxD' (TSTA_009730; EED15853.1; 376 aa, -): truncated cytochrome P450 monooxygenase DuxD'
- duxG' (TSTA_009740; EED15854.1; 329 aa, +): short-chain dehydrogenase/reductase DuxG'
- duxH' (TSTA_009750; EED15855.1; 230 aa, -): dienelactone hydrolase DuxH'
- duxL' (TSTA_009780; EED15858.1; 522 aa, -): cytochrome P450 monooxygenase DuxL'
- duxM' (TSTA_009790; EED15859.1; 183 aa, +): cupin domain-containing protein DuxM'
- TSTA_009800 (EED15862.1; 290 aa, -): hypothetical protein TSTA_009800
- duxO (TSTA_009810; EED15863.1; 461 aa, +): acetyltransferase DuxO

References: PMID 29741874, doi:10.1021/jacs.8b03705

The cluster makes duclauxin (FunBGCs FBGC00525).